The synthetic lethality pathway model based on a deficiency in Alt-NHEJ and the double-strand break repair pathway
DNA Damage Signalling and Repair Inhibitors: The Long-Sought-After Achilles’ Heel of Cancer. Denis Velic, et al. Biomolecules. 2015 Dec;5(4):3204-3259. PMC4693276, Figure 4

Possible Homo sapiens genes, matched automatically to the figure's text: POLE, BRCA2, BRCA1
